The flow chart of the experimental protocols and distribution of offspring rats among different studies
Propofol exposure during late stages of pregnancy impairs learning and memory in rat offspring via the BDNF‐TrkB signalling pathway. Liang Zhong, et al. J Cell Mol Med. 2016 Oct;20(10):1920-1931. PMC5020635, F1

The flow chart of the experimental protocols and distribution of offspring rats among different studies. The number in bracket stands the number of animals. F: female; M: male; DMSO: dimethyl sulphoxide; DHF: 7,8‐dihydroxyflavone; RT‐PCR: real time‐polymerase chain reaction; IHC: immunohistochemisry.
